Organism: Homo sapiens

Regulation collected from pathway and interaction resources:
1. AR (Androgen receptor) regulates transcription of [this gene product] [HTRIdb; PMID 20610535]
2. HIF1A (Hypoxia-inducible factor 1-alpha) regulates transcription of [this gene product] [HTRIdb; PMID 19828020]
3. Transcription factors without a cited paper, each regulates transcription of [this gene product]: STAT1 [KEGG, PAZAR, DoRothEA confidence A]
4. Binding partners, no direction known: [this gene product] [DIP, HINT; PMID 26322824, 34415167, 37289586]

Intercellular roles and location: intracellular

Target: AOX1
Identifier: Q06278
Protein name: Aldehyde oxidase